MNXR104256: Salmochelin S4 Fe III transport via ABC system periplasm

Reaction: Salmochelin-S4-Fe-III (MNXM146231) [side 1] + H(+) (MNXM1) [side 1] + ADP (MNXM40333) [side 1] + phosphate (MNXM9) [side 1] = Salmochelin-S4-Fe-III (MNXM146231) [side 2] + ATP (MNXM3) [side 1] + H2O (WATER) [side 1]
Mass and charge balanced. Transport between compartments.
Compounds:
- Salmochelin-S4-Fe-III (MNXM146231; biggM:salchs4fe)
- H(+) (MNXM1; mnx:PROTON), H, charge 1, SMILES [H+]
- ADP (MNXM40333; chebi:456216), C10H12N5O10P2, charge -3, SMILES NC1=NC=NC2=C1N=CN2[C@@H]1O[C@H](COP(=O)([O-])OP(=O)([O-])[O-])[C@@H](O)[C@H]1O
- phosphate (MNXM9; chebi:43474), HO4P, charge -2, SMILES [H]OP(=O)([O-])[O-]
- ATP (MNXM3; chebi:30616), C10H12N5O13P3, charge -4, SMILES NC1=NC=NC2=C1N=CN2[C@@H]1O[C@H](COP(=O)([O-])OP(=O)([O-])OP(=O)([O-])[O-])[C@@H](O)[C@H]1O
- H2O (WATER; mnx:WATER), H2O, charge 0, SMILES [H]O[H]

The same reaction in each source database:
- BiGG SALCHS4FEabcpp (Salmochelin S4 Fe III transport via ABC system periplasm): ADP C10H12N5O10P2 [cytosol] + H+ [cytosol] + Phosphate [cytosol] + Salmochelin-S4-Fe-III [cytosol] = ATP C10H12N5O13P3 [cytosol] + H2O H2O [cytosol] + Salmochelin-S4-Fe-III [periplasm]
